# Putative sodium-coupled neutral amino acid transporter 7 (gene SLC38A7, UniProt A7E3U5, BMDBP02281)

Organism: Bos taurus
Type: enzyme
General function: Amino acid transport and metabolism
Specific function: Mediates sodium-dependent transport of amino acids, preferentially L-glutamine.

## Associated metabolites
Sodium